CEP57 (centrosomal protein 57kDa)
Signalling relations curated in SPIKE. Organism: Homo sapiens.

- Interacts with: UBE2D1 (Y2H) [PMID 19549727]; UBE2D2 (Y2H) [PMID 19549727]